References for The 4-Toluene Sulfonate Uptake Permease (TSUP) Family (TC 2.A.102)

Deutschbauer, A., M.N. Price, K.M. Wetmore, W. Shao, J.K. Baumohl, Z. Xu, M. Nguyen, R. Tamse, R.W. Davis, and A.P. Arkin. (2011). Evidence-based annotation of gene function in Shewanella oneidensis MR-1 using genome-wide fitness profiling across 121 conditions. PLoS Genet 7: e1002385.
Gristwood, T., M.B. McNeil, J.S. Clulow, G.P. Salmond, and P.C. Fineran. (2011). PigS and PigP regulate prodigiosin biosynthesis in Serratia via differential control of divergent operons, which include predicted transporters of sulfur-containing molecules. J. Bacteriol. 193: 1076-1085.
Hug, L.A., B.J. Baker, K. Anantharaman, C.T. Brown, A.J. Probst, C.J. Castelle, C.N. Butterfield, A.W. Hernsdorf, Y. Amano, K. Ise, Y. Suzuki, N. Dudek, D.A. Relman, K.M. Finstad, R. Amundson, B.C. Thomas, and J.F. Banfield. (2016). A new view of the tree of life. Nat Microbiol 1: 16048.
Krejcík, Z., K. Denger, S. Weinitschke, K. Hollemeyer, V. Paces, A.M. Cook, and T.H. Smits. (2008). Sulfoacetate released during the assimilation of taurine-nitrogen by Neptuniibacter caesariensis: purification of sulfoacetaldehyde dehydrogenase. Arch. Microbiol. 190: 159-168.
Lin, J., T. Peng, L. Jiang, J.Z. Ni, Q. Liu, L. Chen, and Y. Zhang. (2015). Comparative genomics reveals new candidate genes involved in selenium metabolism in prokaryotes. Genome Biol Evol 7: 664-676.
Mampel, J., E. Maier, T. Tralau, J. Ruff, R. Benz, and A.M. Cook. (2004). A novel outer-membrane anion channel (porin) as part of a putatively two-component transport system for 4-toluenesulphonate in Comamonas testosteroni T-2. Biochem. J. 383: 91-99.
Mayer, J., K. Denger, K. Hollemeyer, D. Schleheck, and A.M. Cook. (2012). (R)-Cysteate-nitrogen assimilation by Cupriavidus necator H16 with excretion of 3-sulfolactate: a patchwork pathway. Arch. Microbiol. 194: 949-957.
Shlykov, M.A., W.H. Zheng, J.S. Chen, and M.H. Saier, Jr. (2012). Bioinformatic characterization of the 4-Toluene Sulfonate Uptake Permease (TSUP) family of transmembrane proteins. Biochim. Biophys. Acta. 1818: 703-717.
Weinitschke, S., K. Denger, A.M. Cook, and T.H. Smits. (2007). The DUF81 protein TauE in Cupriavidus necator H16, a sulfite exporter in the metabolism of C2 sulfonates. Microbiology 153: 3055-3060.
Yee, D.C., M.A. Shlykov, A. Västermark, V.S. Reddy, S. Arora, E.I. Sun, and M.H. Saier, Jr. (2013). The transporter-opsin-G protein-coupled receptor (TOG) superfamily. FEBS J. 280: 5780-5800.